Uncoupling of oxidative phosphorylation leading to  growth inhibition via decreased cell proliferation
Adverse outcome pathway 263, AOP-Wiki. Short name: Uncoupling of OXPHOS leading to growth inhibition 1
OECD status: WPHA/WNT Endorsed

Abstract:
Uncoupling of oxidative phosphorylation (OXPHOS) is a well-known mechanism of action of many chemicals. Mitochondrial uncoupler-mediated energetic dysfunction is known to affect growth, a critical process in most organisms and a chronic toxicity endpoint included in many OECD test guidelines. This adverse outcome pathway (AOP) causally links uncoupling of OXPHOS to growth inhibition, through ATP depletion and reduced cell proliferation as the intermediate key events (KEs), with strong weight of evidence support. The AOP is generalized to reflect its expected applicability to a broad range of taxa, ranging from microalga to human. Three out of four KEs included can be quantified using high-throughput methods, making this AOP particularly useful for screening, prioritization and hazard assessment of mitochondrial uncouplers as potential growth inhibiting chemicals. This AOP is of high regulatory relevance, as it is considered applicable to both human health and ecological risk assessments. The AOP also forms the core of a larger AOP network addressing uncoupling of OXPHOS mediated growth inhibition (AOP 263-268).

Events in order:
1. Molecular initiating event: Decrease, Coupling of oxidative phosphorylation [cellular level]
2. Key event: Decrease, Adenosine triphosphate pool [cellular level]
3. Key event: Decrease, Cell proliferation [cellular level]
4. Adverse outcome: Decrease, Growth [individual level]

Causal links:
- Decrease, Coupling of oxidative phosphorylation -> Decrease, Adenosine triphosphate pool (adjacent, evidence high, quantitative understanding high)
- Decrease, Adenosine triphosphate pool -> Decrease, Cell proliferation (adjacent, evidence moderate, quantitative understanding moderate)
- Decrease, Cell proliferation -> Decrease, Growth (adjacent, evidence moderate, quantitative understanding moderate)

Prototypical stressors: 2,4-Dinitrophenol (CAS 51-28-5); Pentachlorophenol (CAS 87-86-5); Carbonyl cyanide-p-trifluoromethoxyphenylhydrazone; Carbonyl cyanide m-chlorophenyl hydrazone; Triclosan (CAS 3380-34-5); Dinoseb (CAS 88-85-7); 3,5-Dichlorophenol (CAS 591-35-5); Emodin (CAS 518-82-1); Arsenite (CAS 15502-74-6); Niclosamide ethanolamine; Oxyclozanide (CAS 2277-92-1)

Taxa (evidence): zebrafish (high), Lemna minor (moderate), human (moderate), mouse (high), rat (high), Caenorhabditis elegans (moderate)
Life stages: Embryo (high), Juvenile (high), Adult (high)
Sex: Unspecific (high)

Background:
The mitochondrial OXPHOS machinery is a key physiological process responsible for producing the primary cellular energy, adenosine triphosphate (ATP). During OXPHOS, a series of redox reactions (oxidation) are mediated by protein complexes in an electron transport chain to create a protonmotive force (PMF) across the inner mitochondrial membrane (Liberman 1969). The PMF acts as a driving force of ATP synthesis through phosphorylation of adenosine diphosphate (ADP). Mitochondrial oxidation and phosphorylation are coupled to ensure continuous ATP supply for various physiological processes. A number of chemicals can bind to the inner mitochondrial membrane and dissipate the PMF, thus leading to uncoupling of OXPHOS and reduction in ATP synthetic efficiency. Classical “uncouplers” are normally protonophores with major characteristics of bulky hydrophobic moiety, an acid dissociable group and a strong electron-withdrawing group (Terada 1990). With the rapid development of in silico (Russom 1997; Schultz 1997; Naven 2012; Dreier 2019; Troger 2020) and in vitro (Escher 2002; Attene-Ramos 2013; Attene-Ramos 2015; Xia 2018) approaches, more and more uncouplers have been identified. However, their hazards to biota remain to be assessed. Uncoupling of OXPHOS can affect many ATP-dependent biological functions. In particular, cell proliferation as a major process to achieve organismal growth is positively correlated with the cellular ATP level and highly susceptible to energy depletion (Ramaiah 1964; Bonora 2012). Therefore, a link between uncoupling of OXPHOS and growth inhibition can be established with ATP depletion and reduced cell proliferation as the intermediate steps.

Evidence for chemical initiation (Decrease, Coupling of oxidative phosphorylation):
Decreased coupling of oxidative phosphorylation can be directly triggered by “uncouplers” as a molecular initiating event.
- Most of the chemical uncouplers are protonophores, a type of proton binders that can translocate protons across membranes. These protonophores share several common structural characteristics, such as bulky hydrophobic moiety, an acid dissociable group and a strong electron-withdrawing group (Terada 1990). Weak acids such as phenols, benzimidazoles and salicylic acids are considered potential protonophores.
- Classical uncouplers, such as carbonyl cyanide-p-trifluoromethoxyphenylhydrazone (FCCP), carbonyl cyanide m-chlorophenyl hydrazone (CCCP), 2,4-dinitrophenol (DNP), pentachlorophenol (PCP) and SF-6847 (Terada 1990).
- Newer uncouplers, such as triclosan (Shim 2016; Weatherly 2016), emodin (Sugiyama 2019), and hydroxylated polybrominated diphenyl ethers (PBDEs) (Legradi 2014) have been widely investigated in vertebrates.
- Computational predictions based on quantitative structure-activity relationships (Russom 1997; Schultz 1997; Naven 2012; Dreier 2019; Troger 2020) and in vitro high-throughput screening (Escher 2002; Attene-Ramos 2013; Attene-Ramos 2015; Xia 2018) have facilitated the identification and classification of potential uncouplers from a large list of chemicals.

Regulatory relevance (Decrease, Growth):
Growth is a regulatory relevant chronic toxicity endpoint for almost all organisms. Multiple OECD test guidelines have included growth either as a main endpoint of concern, or as an additional endpoint to be considered in the toxicity assessments. Relevant test guidelines include, but not only limited to:
-Test No. 201: Freshwater Alga and Cyanobacteria, Growth Inhibition Test
-Test No. 208: Terrestrial Plant Test: Seedling Emergence and Seedling Growth Test
-Test No. 211: Daphnia magna Reproduction Test
-Test No. 212: Fish, Short-term Toxicity Test on Embryo and Sac-Fry Stages
-Test No. 215: Fish, Juvenile Growth Test
-Test No. 221: Lemna sp. Growth Inhibition Test
-Test No. 228: Determination of Developmental Toxicity to Dipteran Dung Flies (Scathophaga stercoraria L. (Scathophagidae), Musca autumnalis De Geer (Muscidae))
-Test No. 241: The Larval Amphibian Growth and Development Assay (LAGDA)
-Test No. 407: Repeated Dose 28-day Oral Toxicity Study in Rodents
-Test No. 408: Repeated Dose 90-Day Oral Toxicity Study in Rodents
-Test No. 416: Two-Generation Reproduction Toxicity
-Test No. 422: Combined Repeated Dose Toxicity Study with the Reproduction/Developmental Toxicity Screening Test
-Test No. 443: Extended One-Generation Reproductive Toxicity Study
-Test No. 453: Combined Chronic Toxicity/Carcinogenicity Studies

Overall assessment:
The weight of evidence (WoE) assessment of the AOP was conducted based on the evolved Bradford-Hill considerations (Becker 2015) and according to the criteria in OECD’s Guidance Document for Developing and Assessing AOPs (OECD 2018). In terms of evidence for the essentiality of the key events, the MIE (Event 1446) and KE1 (Event 1771) were scored as high, whereas KE2 (Event 1821) was scored as moderate due to a lack of solid evidence to support its essentiality. The overall WoE of KER1 (Relationship 2203) is considered high, as strong biological plausibility, empirical evidence and fairly good quantitative understanding were evidenced from multiple studies. The overall WoE of KER2 (Relationship 2204) is considered moderate, due to high biological plausibility, acceptable empirical concordance and some biological understanding. The overall WoE of KER3 (Relationship 2205) is scored as moderate, mainly due to biological plausibility, but there is presently a lack of empirical evidence and quantitative understanding to further support causality. The AOP is considered applicable to a wide range of species as well as a broad domain of chemicals. The rationales for making these judgements will be discussed in detail in the following sections.

Domain of applicability:
The taxonomic application domain of the AOP potential covers all animals, plants and some microorganisms such as fungus and protists, as mitochondrial OXPHOS is highly conserved in eukaryotes (Roger 2017).
The life stage applicability domain of the AOP mainly contains embryos and juveniles, as growth is more relevant to developing organisms. It should be noted that fully grown adults are also susceptible to uncouplers, as tissue/organ (e.g., adipose tissue) growth and regeneration still occur in adults (Yun 2015; Demine 2019). Classical uncouplers such as 2,4-DNP have been reported to cause weight loss in adult humans (Grundlingh 2011). In fact, 2,4-DNP was sold for weight loss until its legal sale was banned over toxicity and abuse concerns (Baker 2020). These suggest that adults are in the applicability domain of this AOP.
The sex applicability domain of the AOP is unspecific, as the AOP is mainly targeting growth effects in sexually immature organisms and the KEs are therefore harmonized between male and females. However, male and females may have different sensitivities to OXPHOS uncoupling, as strategies for allocating energy for developmental processes may be gender specific (Demarest 2015).
The chemical applicability domain of the AOP mainly includes weak acids, such as phenols, benzimidazoles, N-phenylanthranilates, salicylanilides, phenylhydrazones, salicylic acids, acyldithiocarbazates, cumarines, and aromatic amines, which are well-known protonophoric uncouplers. Uncouplers typically have properties as both weak acids and hydrophobic substances. As weak acids, they are capable of gaining and losing an electron. As hydrophobic substances, they are capable of distributing a negative charge over a number of atoms (often by π-orbitals which delocalize a proton's charge when it attaches to the molecule), so that they can diffuse back and forth across the inner mitochondrial membrane in either the charged or uncharged state, thus moving protons back across the concentration gradient generated by the electron transport chain. Classical uncouplers, such as 2,4-dinitrophenol (2,4-DNP), carbonyl cyanide-p-trifluoromethoxyphenyl hydrazone (FCCP), carbonyl cyanide m-chlorophenyl hydrazone (CCCP), pentachlorophenol (PCP), 3,5-dichlorophenol (3,5-DCP), 6-sec-butyl-2,4-dinitrophenol (dinoseb), SF 6847 (3,5-di-t-butyl-4-hydroxybenzylidinemalononitrile) have been widely used as positive controls in (eco)toxicological tests, whereas the hazards of “new” uncouplers, such as triclosan, emodin and metabolites of polybrominated diphenyl ethers (PBDEs) are also under extensive assessments. Other types of uncouplers that are SH-reactive chemicals or hydrophobic ions may also be in the applicability domain of this AOP. A number of potential uncouplers have been identified by in silico (Russom 1997; Schultz 1997; Naven 2012; Dreier 2019; Troger 2020) and in vitro (Escher 2002; Attene-Ramos 2013; Attene-Ramos 2015; Xia 2018) approaches, and are considered in the chemical applicability domain of the AOP.

Essentiality of the key events:
Support for Essentiality of KEs | Defining Question | What is the impact on downstream KEs and/or the AO if an upstream KE is modified or prevented?
High | Direct evidence from specifically designed experimental studies illustrating prevention or impact on downstream KEs and/or the AO if upstream KEs are blocked or modified.
Moderate | Indirect evidence that modification of one or more upstream KEs is associated with a corresponding (increase or decrease) in the magnitude or frequency of downstream KEs.
Low | No or contradictory experimental evidence of the essentiality of any of the KEs.
Event 1446: (Decrease, Coupling of OXPHOS) | Essentiality of Event 1446 is high. Rationale: There is direct evidence from several specifically designed studies showing that removal of an uncoupler from exposure, or addition of a “recoupler” can lead to recovery of the mitochondrial membrane potential (MMP) and total ATP caused by the uncoupler. Evidence: Removal of the classical uncoupler carbonyl cyanide-p-trifluoromethoxyphenylhydrazone (FCCP) led to recovery of both MMP and ATP in rat cerebellar granule cells (Weisová 2012). In the red abalone (Haliotis rufescens) larvae, removal of the uncoupler pentachlorophenol also led to recovery of the ATP level (Shofer 2002). Addition of the recoupler GDP led to a rapid increase in ATP/ADP ratio in isolated guinea pig brown-adipose-tissue mitochondria where high activities of natural coupling by the UCPs were expected (Rafael 1976). Addition of octanoate to 2,4-DNP exposed rat hepatocytes mitigated the uncoupling effect and partial restored the ATP/ADP ratio (Sibille 1995). Removal of FCCP led to recovery from FCCP-mediated MMP and ATP reduction in Swiss mouse embryos (Zander-Fox 2015).
Event 1771: (Decrease, ATP pool) | Essentiality of Event 1771 is moderate. Rationale: There is limited direct evidence from specifically designed studies. However, multiple lines of indirect evidence show that modulation of ATP levels by uncouplers can also lead to corresponding changes in cell proliferation. Evidence: Addition of emodin blunted ATP-induced cell proliferation in a concentration-dependent manner in human lung adenocarconoma (A549) cells (Wang 2017), hence providing direct evidence to support the essentiality of this KE. Positive relationships between uncoupler-mediated ATP depletion and reduced cell proliferation have been documented by multiple studies(Sweet 1999; Fine 2009; Guimarães 2012; Sugiyama 2019).
Event 1821: (Decrease, Cell proliferation) | Essentiality of Event 1821 is moderate. Rationale: There is no direct evidence from specifically designed studies to support this KE. However, there are multiple lines of indirect evidence showing positive relationships between cell proliferation and growth. Evidence: Indirect evidence can be obtained from a limited number of relevant studies showing a positive role of cell proliferation in mammalian tumor (Figarola 2018) zebrafish embryo growth(Bestman 2015). Indirect evidence showing that the mitochondrial uncouplers niclosamide ethanolamine and oxyclozanide either completely prevented or drastically reduced hepatic metastasis of colon cancer cells from spleen (Alasadi et al., 2018).
Inconsistencies & uncertainties | There is an uncertainty related to KE1446 that mild uncoupling of OXPHOS may also increase the ATP pool in some cases (Desquiret 2006), possibly as a compensatory response. The underlying mechanism remains to be further elucidated.

Weight of evidence:
Biological plausibility
Support for Biological Plausibility of KERs | Defining Question | Is there a mechanistic (i.e., structural or functional) relationship between KEup and KEdown consistent with established biological knowledge?
High | Extensive understanding based on extensive previous documentation and broad acceptance -Established mechanistic basis.
Moderate | The KER is plausible based on analogy to accepted biological relationships but scientific understanding is not completely established.
Low | There is empirical support for a statistical association between KEs, but the structural or functional relationship between them is not understood.
Relationship 2203: (Decrease, Coupling of OXPHOS leads to Decrease, ATP pool) | Biological Plausibility of Relationship 2203 is high. Rationale: In eukaryotic cells, the major metabolic pathways responsible for ATP production are OXPHOS, citric acid (TCA) cycle, glycolysis and photosynthesis. Oxidative phosphorylation is much (theoretically 15-18 times) more efficient than the rest due to high energy derived from oxygen during aerobic respiration (Schmidt-Rohr 2020). As the ATP level is relatively balanced between production and consumption (Bonora 2012), ATP depletion is a plausible consequence of reduced ATP synthetic efficiency following uncoupling of OXPHOS.
Relationship 2204: (Decrease, ATP pool leads to Decrease, Cell proliferation) | Biological Plausibility of Relationship 2204 is high. Rationale: Cell proliferation is a well-known ATP-dependent process. Cell division processes, such as the mitotic cell cycle uses ATP for chromosome movements and DNA replication (Kingston 1999). The synthetic processes of major cellular components that are necessary for cell structure and growth, such as proteins and lipids, also require sufficient ATP supply (Bonora 2012). Depletion of ATP therefore has a negative impact on these processes.
Relationship 2205: (Decrease, Cell proliferation leads to Decrease, Growth) | Biological Plausibility of Relationship 2205 is high. Rationale: The biological causality between cell proliferation and growth has also been well established. It is commonly accepted that the size of an organism, organ or tissue is dependent on the total number and volume of the cells it contains, and the amount of extracellular matrix and fluids (Conlon 1999). Impairment to cell proliferation can logically affect tissue and organismal growth.
Inconsistencies & uncertainties | There are currently no inconsistencies and uncertainties identified by the authors.
Empirical support
Empirical Support for KERs | Defining Question | Does KEup occur at lower doses and earlier time points than KE down and at the same dose of stressor, is the incidence of KEup >than that for KEdown? Are there inconsistencies in empirical support across taxa, species and stressors that don’t align with expected pattern for hypothesized AOP?
High | Multiple studies showing dependent change in both events following exposure to a wide range of specific stressors. (Extensive evidence for temporal, dose- response and incidence concordance) and no or few critical data gaps or conflicting data.
Moderate | Demonstrated dependent change in both events following exposure to a small number of specific stressors and some evidence inconsistent with expected pattern that can be explained by factors such as experimental design, technical considerations, differences among laboratories, etc.
Low | Limited or no studies reporting dependent change in both events following exposure to a specific stressor (i.e., endpoints never measured in the same study or not at all); and/or significant inconsistencies in empirical support across taxa and species that don’t align with expected pattern for hypothesised AOP.
Relationship 2203: (Decrease, Coupling of OXPHOS leads to Decrease, ATP pool) | Empirical support of Relationship 2203 is high. Rationale: The majority of relevant studies show good incidence, temporal and/or dose concordance in different organisms and cell types after exposure to known uncouplers, with relatively few exceptions (see the Relationship 2203 page and concordance table for detailed evidence).
Relationship 2204: (Decrease, ATP pool leads to Decrease, Cell proliferation) | Empirical support of Relationship 2204 is moderate. Rationale: Although only a few studies were found to be relevant, incidence concordance was found for mammalian cells (see the Relationship 2204 page and concordance table for detailed evidence).
Relationship 2205: (Decrease, Cell proliferation leads to Decrease, Growth) | Empirical support of Relationship 2205 is low. Rationale: This KER was included in a very limited number of studies, as it addresses effects occurring at the apical level that in vitro studies cannot cover. There is one zebrafish study reporting concordant relationship between reduced cell proliferation and embryo growth with some inconsistencies (see the Relationship 2205 page and concordance table for detailed evidence).
Inconsistencies & uncertainties | There are some inconsistencies regarding temporal and dose concordance: A significant decrease followed by a significant increase of total ATP (KE1) was observed in human RD cells during a 48h exposure to the uncoupler FCCP(Kuruvilla 2003), possibly due to the enhancement of other ATP synthetic pathways (e.g., glycolysis) as a compensatory action to impaired OXPHOS (Jose 2011). In zebrafish embryos exposed to 2,4-DNP, significant growth inhibition (AO) was identified after 21h, whereas non-significant reductions in ATP (KE1) and cell proliferation (KE2) were reported(Bestman 2015).

Quantitative considerations:
Quantitative understanding of the KERs | High | Change in KEdownstream can be precisely predicted based on a relevant measure of KEupstream. Uncertainty in the quantitative prediction can be precisely estimated from the variability in the relevant measure of KEupstream. Known modulating factors and feedback/feedforward mechanisms are accounted for in the quantitative description. There is evidence that the quantitative relationship between the KEs generalises across the relevant applicability domain of the KER.
Moderate | Change in KEdownstream can be precisely predicted based on a relevant measure of KEupstream. Uncertainty in the quantitative prediction is influenced by factors other than the variability in the relevant measure of KEupstream. Quantitative description does not account for all known modulating factors and/or known feedback/feedforward mechanisms. The quantitative relationship has only been demonstrated for a subset of the overall applicability domain of the KER (e.g., based on a single species).
Low | Only a qualitative or semi-quantitative prediction of the change in KEdownstream can be determined from a measure of KEupstream. Known modulating factors and/or known feedback/feedforward mechanisms are not accounted for. The quantitative relationship has only been demonstrated for a narrow subset of the overall applicability domain of the KER (e.g., based on a single species).
Relationship 2203: (Decrease, Coupling of OXPHOS leads to Decrease, ATP pool) | Quantitative understanding of Relationship 2203 is high. Rationale: The theoretical quantitative relationship between OXPHOS and ATP yield has been well established. There are also published computational/mathematical models in which modulating factors known to affect OXPHOS and ATP synthesis are considered. Evidence: A biophysical computational model developed for mitochondrial respiration and OXPHOS (Beard 2005). Continuous development of the mitochondrial energy transduction models since 1967 (Schmitz 2011). A comprehensive mathematical model developed for OXPHOS and ATP production under different physiological and pathological conditions (Heiske 2017). A comprehensive analysis of the quantitative relationships between protonmotive force, ATP synthase rotation, ATP synthesis and hydrolysis (Kubo 2020). A regression based response-response relationship for uncoupling of OXPHOS and ATP depletion (Song 2020).
Relationship 2204: (Decrease, ATP pool leads to Decrease, Cell proliferation) | Quantitative understanding of Relationship 2204 is moderate. Rationale: The total ATP level has been used as an indicator of cell proliferation. Several studies have reported the quantitative relationships between the two events, as well as a threshold value for KE1 to trigger KE2. However, not all modulating factors have been accounted and no well-established computational/mathematical models are found. Evidence: Quantitative understanding of ATP level, cell viability and colony growth (Ahmann 1987). Quantitative relationship between ATP level and cell proliferation (Crouch 1993). Thresholds for ATP depletion (85-90% reduction) to determine cell cycle arrest (<85-90%) or cell death (>85-90%) (Nieminen 1994).
Relationship 2205: (Decrease, Cell proliferation leads to Decrease, Growth) | Quantitative understanding of Relationship 2205 is moderate. Rationale: Multiple mathematical models describing the quantitative relationships between cell proliferation and tissue growth exist for both animals (Binder 2008) and plants (Mosca 2018). There are also numerous models that are specifically developed for predicting tumor growth based on the proliferation rate (Jarrett 2018). However, there is currently a lack of quantitative model to link cell proliferation and individual growth in the presence of uncouplers. Evidence: A mathematical model developed for describing the quantitative relationship between cell proliferation and tissue growth (Binder 2008). A mathematical model developed for cell division and plant tissue growth (Mosca 2018). Multiple mathematical models developed for cell proliferation and tumor growth (Jarrett 2018).

Potential applications:
The present AOP has several potential applications. First, the AOP anchors a recognized endpoint of regulatory concern (i.e., growth), at least in OECD member countries, and is directly relevant for a number of OECD test guidelines (e.g., TG206, 208, 201, 210, 211, 212, 215, 221, 228, 241, 407, 408, 416, 422, 443 and 453). These guidelines cover a diversity of taxonomic groups including mammals, birds, fish, amphibians, terrestrial plants, aquatic plants and algae, and various invertebrates. Second, the AOP anchors an important molecular initiating event (e.g., uncoupling of oxidative phosphorylation) and can be used to support several initiatives (e.g., Tox21 and ToxCast) for identification of mitochondrial toxicants. The present AOP helps establish the utility of such assays for identifying chemicals with potential to cause growth impacts. Third, three out of four key events in this AOP can be measured using high-throughput in vitro assays, hence offering a tiered testing strategy (i.e., in silico→in vitro→in vivo) or integrated approaches to testing and assessment (IATA) for efficient screening, classification and assessment of potential mitochondrial uncouplers and growth-regulating chemicals. The key events can be considered as useful biomarkers in (eco)toxicological studies. However, it is not recommended to use a single key event (e.g., ATP level alone) as a biomarker for classification and hazard assessment of chemicals, as key events such as decreased ATP pool and cell proliferation can also be the consequences of other biological processes. A combined measurement of 2-3 key events can normally yield more reliable results. Finally, the quantitative relationships of the key events in this AOP have been relatively well defined, allowing it to be further developed into quantitative prediction models for higher tier assessments. This is a range of potential applications that were conceived during the development of the present AOP. However, it is neither an exhaustive list of potential applications, nor can explicit examples of these applications in practice be cited at this time.
We invite users of this AOP to share their applications of this AOP via the Discussion so that practical examples of use can be added.

References:
Ahmann FR, Garewal HS, Schifman R, Celniker A, Rodney S. 1987. Intracellular adenosine triphosphate as a measure of human tumor cell viability and drug modulated growth. In Vitro Cellular & Developmental Biology 23:474-480. DOI: 10.1007/BF02628417.
Alasadi, A., Chen, M., Swapna, G.V.T. et al. Effect of mitochondrial uncouplers niclosamide ethanolamine (NEN) and oxyclozanide on hepatic metastasis of colon cancer. Cell Death Dis 9, 215 (2018). DOI: 10.1038/s41419-017-0092-6.
Attene-Ramos MS, Huang R, Sakamuru S, Witt KL, Beeson GC, Shou L, Schnellmann RG, Beeson CC, Tice RR, Austin CP, Xia M. 2013. Systematic study of mitochondrial toxicity of environmental chemicals using quantitative high throughput screening. Chemical Research in Toxicology 26:1323-1332. DOI: 10.1021/tx4001754.
Attene-Ramos MS, Huang RL, Michael S, Witt KL, Richard A, Tice RR, Simeonov A, Austin CP, Xia MH. 2015. Profiling of the Tox21 chemical collection for mitochondrial function to identify compounds that acutely decrease mitochondrial membrane potential. Environ Health Persp 123:49-56. DOI: 10.1289/ehp.1408642.
Baker J, Baker M. 2020. Case Report: A Hyperthermic Death from the Diet Pill DNP. ACEP Now. Available from: https://www.acepnow.com/article/case-report-a-hyperthermic-death-from-the-diet-pill-dnp/
Beard DA. 2005. A biophysical model of the mitochondrial respiratory system and oxidative phosphorylation. PLOS Computational Biology 1:e36. DOI: 10.1371/journal.pcbi.0010036.
Becker RA, Ankley GT, Edwards SW, Kennedy SW, Linkov I, Meek B, Sachana M, Segner H, Van der Burg B, Villeneuve DL, Watanabe H, Barton-Maclaren TS. 2015. Increasing scientific confidence in Adverse Outcome Pathways: application of tailored Bradford-Hill considerations for evaluating weight of evidence. Regul Toxicol Pharm 72:514-537. DOI: 10.1016/j.yrtph.2015.04.004.
Bestman JE, Stackley KD, Rahn JJ, Williamson TJ, Chan SS. 2015. The cellular and molecular progression of mitochondrial dysfunction induced by 2,4-dinitrophenol in developing zebrafish embryos. Differentiation 89:51-69. DOI: 10.1016/j.diff.2015.01.001.
Binder BJ, Landman KA, Simpson MJ, Mariani M, Newgreen DF. 2008. Modeling proliferative tissue growth: a general approach and an avian case study. Phys Rev E Stat Nonlin Soft Matter Phys 78:031912. DOI: 10.1103/PhysRevE.78.031912.
Bonora M, Patergnani S, Rimessi A, De Marchi E, Suski JM, Bononi A, Giorgi C, Marchi S, Missiroli S, Poletti F, Wieckowski MR, Pinton P. 2012. ATP synthesis and storage. Purinergic Signalling 8:343-357. DOI: 10.1007/s11302-012-9305-8.
Conlon I, Raff M. 1999. Size control in animal development. Cell 96:235-244. DOI: 10.1016/s0092-8674(00)80563-2.
Crouch SPM, Kozlowski R, Slater KJ, Fletcher J. 1993. The use of ATP bioluminescence as a measure of cell proliferation and cytotoxicity. Journal of Immunological Methods 160:81-88. DOI: 10.1016/0022-1759(93)90011-U.
Demarest TG, McCarthy MM. 2015. Sex differences in mitochondrial (dys)function: Implications for neuroprotection. Journal of Bioenergetics and Biomembranes 47:173-188. DOI: 10.1007/s10863-014-9583-7.
Demine S, Renard P, Arnould T. 2019. Mitochondrial uncoupling: a key controller of biological processes in physiology and diseases. Cells 8. DOI: 10.3390/cells8080795.
Desquiret V, Loiseau D, Jacques C, Douay O, Malthièry Y, Ritz P, Roussel D. 2006. Dinitrophenol-induced mitochondrial uncoupling in vivo triggers respiratory adaptation in HepG2 cells. Biochimica et Biophysica Acta (BBA) - Bioenergetics 1757:21-30. DOI: 10.1016/j.bbabio.2005.11.005.
Dreier DA, Denslow ND, Martyniuk CJ. 2019. Computational in vitro toxicology uncovers chemical structures impairing mitochondrial membrane potential. J Chem Inf Model 59:702-712. DOI: 10.1021/acs.jcim.8b00433.
Escher BI, Schwarzenbach RP. 2002. Mechanistic studies on baseline toxicity and uncoupling of organic compounds as a basis for modeling effective membrane concentrations in aquatic organisms. Aquatic Sciences 64:20-35. DOI: 10.1007/s00027-002-8052-2.
Figarola JL, Singhal J, Singhal S, Kusari J, Riggs A. 2018. Bioenergetic modulation with the mitochondria uncouplers SR4 and niclosamide prevents proliferation and growth of treatment-naive and vemurafenib-resistant melanomas. Oncotarget 9:36945-36965. DOI: 10.18632/oncotarget.26421.
Fine EJ, Miller A, Quadros EV, Sequeira JM, Feinman RD. 2009. Acetoacetate reduces growth and ATP concentration in cancer cell lines which over-express uncoupling protein 2. Cancer Cell International 9:14. DOI: 10.1186/1475-2867-9-14.
Grundlingh J, Dargan PI, El-Zanfaly M, Wood DM. 2011. 2,4-dinitrophenol (DNP): a weight loss agent with significant acute toxicity and risk of death. J Med Toxicol 7:205-212. DOI: 10.1007/s13181-011-0162-6.
Guimarães EL, Best J, Dollé L, Najimi M, Sokal E, van Grunsven LA. 2012. Mitochondrial uncouplers inhibit hepatic stellate cell activation. BMC Gastroenterology 12:68. DOI: 10.1186/1471-230X-12-68.
Heiske M, Letellier T, Klipp E. 2017. Comprehensive mathematical model of oxidative phosphorylation valid for physiological and pathological conditions. The FEBS Journal 284:2802-2828. DOI: 10.1111/febs.14151.
Jarrett AM, Lima EABF, Hormuth DA, McKenna MT, Feng X, Ekrut DA, Resende ACM, Brock A, Yankeelov TE. 2018. Mathematical models of tumor cell proliferation: A review of the literature. Expert Review of Anticancer Therapy 18:1271-1286. DOI: 10.1080/14737140.2018.1527689.
Jose C, Bellance N, Rossignol R. 2011. Choosing between glycolysis and oxidative phosphorylation: A tumor's dilemma? Biochimica et Biophysica Acta (BBA) - Bioenergetics 1807:552-561. DOI: 10.1016/j.bbabio.2010.10.012.
Kingston RE, Narlikar GJ. 1999. ATP-dependent remodeling and acetylation as regulators of chromatin fluidity. Genes Dev 13:2339-2352. DOI: 10.1101/gad.13.18.2339.
Kubo S, Niina T, Takada S. 2020. Molecular dynamics simulation of proton-transfer coupled rotations in ATP synthase FO motor. Scientific Reports 10:8225. DOI: 10.1038/s41598-020-65004-1.
Kuruvilla S, Qualls CW, Jr., Tyler RD, Witherspoon SM, Benavides GR, Yoon LW, Dold K, Brown RH, Sangiah S, Morgan KT. 2003. Effects of minimally toxic levels of carbonyl cyanide P-(trifluoromethoxy) phenylhydrazone (FCCP), elucidated through differential gene expression with biochemical and morphological correlations. Toxicol Sci 73:348-361. DOI: 10.1093/toxsci/kfg084.
Liberman EA, Topaly VP, Tsofina LM, Jasaitis AA, Skulachev VP. 1969. Mechanism of coupling of oxidative phosphorylation and the membrane potential of mitochondria. Nature 222:1076-1078. DOI: 10.1038/2221076a0.
Mosca G, Adibi, M., Strauss, S., Runions, A., Sapala, A., Smith, R.S. 2018. Modeling Plant Tissue Growth and Cell Division. In Morris R., ed, Mathematical Modelling in Plant Biology. Springer, Cham.
Naven RT, Swiss R, Klug-Mcleod J, Will Y, Greene N. 2012. The development of structure-activity relationships for mitochondrial dysfunction: Uncoupling of oxidative phosphorylation. Toxicol Sci 131:271-278. DOI: 10.1093/toxsci/kfs279.
Nieminen AL, Saylor AK, Herman B, Lemasters JJ. 1994. ATP depletion rather than mitochondrial depolarization mediates hepatocyte killing after metabolic inhibition. Am J Physiol 267:C67-74. DOI: 10.1152/ajpcell.1994.267.1.C67.
OECD. 2018. Users' Handbook supplement to the Guidance Document for developing and assessing Adverse Outcome Pathways. -OECD Series on Adverse Outcome Pathways, No. 1. OECD Publishing, Paris.
Rafael J, Wrabetz E. 1976. Brown adipose tissue mitochondria recoupling caused by substrate level phosphorylation and extramitochondrial adenosine phosphates. European Journal of Biochemistry 61:551-561. DOI: 10.1111/j.1432-1033.1976.tb10050.x.
Ramaiah A, Hathaway JA, Atkinson DE. 1964. Adenylate as a metabolic regulator. Effect on yeast phosphofructokinase kinetics. J Biol Chem 239:3619-3622.
Roger AJ, Munoz-Gomez SA, Kamikawa R. 2017. The origin and diversification of mitochondria. Curr Biol 27:R1177-R1192. DOI: 10.1016/j.cub.2017.09.015.
Russom CL, Bradbury SP, Broderius SJ, Hammermeister DE, Drummond RA. 1997. Predicting modes of toxic action from chemical structure: Acute toxicity in the fathead minnow (Pimephales promelas). Environ Toxicol Chem 16:948-967. DOI: 10.1002/etc.5620160514.
Schmidt-Rohr K. 2020. Oxygen is the high-energy molecule powering complex multicellular life: fundamental corrections to traditional bioenergetics. ACS Omega 5:2221-2233. DOI: 10.1021/acsomega.9b03352.
Schmitz JPJ, Vanlier J, van Riel NAW, Jeneson JAL. 2011. Computational modeling of mitochondrial energy transduction. 39:363-377. DOI: 10.1615/CritRevBiomedEng.v39.i5.20.
Schultz TW, Cronin MTD. 1997. Quantitative structure-activity relationships for weak acid respiratory uncouplers to Vibrio fisheri. Environ Toxicol Chem 16:357-360. DOI: 10.1002/etc.5620160235.
Shofer SL, Tjeerdema RS. 2002. Sublethal effects of pentachlorophenol in abalone (Haliotis rufescens) veliger larvae as measured by (31)P-NMR. Ecotoxicology and Environmental Safety 51:155-160. DOI: 10.1006/eesa.2002.2141.
Sibille B, Keriel C, Fontaine E, Catelloni F, Rigoulet M, Leverve XM. 1995. Octanoate affects 2,4-dinitrophenol uncoupling in intact isolated rat hepatocytes. European Journal of Biochemistry 231:498-502. DOI: 10.1111/j.1432-1033.1995.tb20724.x.
Song Y, Xie L, Lee Y, Tollefsen KE. 2020. De novo development of a quantitative adverse outcome pathway (qAOP) network for ultraviolet B (UVB) radiation using targeted laboratory tests and automated data mining. Environmental Science & Technology 54:13147-13156. DOI: 10.1021/acs.est.0c03794.
Sugiyama Y, Shudo T, Hosokawa S, Watanabe A, Nakano M, Kakizuka A. 2019. Emodin, as a mitochondrial uncoupler, induces strong decreases in adenosine triphosphate (ATP) levels and proliferation of B16F10 cells, owing to their poor glycolytic reserve. Genes to Cells 24:569-584. DOI: 10.1111/gtc.12712.
Sweet S, Singh G. 1999. Changes in mitochondrial mass, membrane potential, and cellular adenosine triphosphate content during the cell cycle of human leukemic (HL-60) cells. Journal of Cellular Physiology 180:91-96. DOI: https://doi.org/10.1002/(SICI)1097-4652(199907)180:1<91::AID-JCP10>3.0.CO;2-6.
Terada H. 1990. Uncouplers of oxidative phosphorylation. Environ Health Perspect 87:213-218. DOI: 10.1289/ehp.9087213.
Troger F, Delp J, Funke M, van der Stel W, Colas C, Leist M, van de Water B, Ecker GF. 2020. Identification of mitochondrial toxicants by combined in silico and in vitro studies – A structure-based view on the adverse outcome pathway. Computational Toxicology 14:100123. DOI: 10.1016/j.comtox.2020.100123.
Wang X, Li L, Guan R, Zhu D, Song N, Shen L. 2017. Emodin inhibits ATP-induced proliferation and migration by suppressing P2Y receptors in human lung adenocarcinoma cells. Cellular Physiology and Biochemistry 44:1337-1351. DOI: 10.1159/000485495.
Weisová P, Anilkumar U, Ryan C, Concannon CG, Prehn JHM, Ward MW. 2012. ‘Mild mitochondrial uncoupling’ induced protection against neuronal excitotoxicity requires AMPK activity. Biochimica et Biophysica Acta (BBA) - Bioenergetics 1817:744-753. DOI: 10.1016/j.bbabio.2012.01.016.
Xia M, Huang R, Shi Q, Boyd WA, Zhao J, Sun N, Rice JR, Dunlap PE, Hackstadt AJ, Bridge MF, Smith MV, Dai S, Zheng W, Chu PH, Gerhold D, Witt KL, DeVito M, Freedman JH, Austin CP, Houck KA, Thomas RS, Paules RS, Tice RR, Simeonov A. 2018. Comprehensive analyses and prioritization of Tox21 10K chemicals affecting mitochondrial function by in-depth mechanistic studies. Environ Health Perspect 126:077010. DOI: 10.1289/EHP2589.
Yun MH. 2015. Changes in regenerative capacity through lifespan. International Journal of Molecular Sciences 16:25392-25432.
Zander-Fox DL, Fullston T, McPherson NO, Sandeman L, Kang WX, Good SB, Spillane M, Lane M. 2015. Reduction of mitochondrial function by FCCP during mouse cleavage stage embryo culture reduces birth weight and impairs the netabolic health of offspring1. Biology of Reproduction 92. DOI: 10.1095/biolreprod.114.123489.